Pathway figure: Metabolic neighbors of the pta-ackA pathway during anaerobic growth in a rich medium
Paper: A Defect in the Acetyl Coenzyme A↔Acetate Pathway Poisons Recombinational Repair-Deficient Mutants of Escherichia coli. Idina Y. Shi, et al. J Bacteriol. 2005 Feb;187(4):1266-1275. PMC545612, F6

Caption: Metabolic neighbors of the pta-ackA pathway during anaerobic growth in a rich medium. The aerobic overflow pathway (phosphoenolpyruvate→pyruvate→acetyl-CoA→acetate) is indicated by boldface arrows. The anaerobic mixed-acid fermentation is shown by thin arrows with open arrowheads. Excreted products are marked by thick downward open arrows. Only the key substances are shown.
